hsa-miR-3607-3p
Homo sapiens, miRTarBase

Content: experimentally tested microRNA to target interactions; genes are those of the organism named

Weak evidence from HITS-CLIP, PMID 19536157 (4):
MOGAT1, MPLKIP, SHROOM3, XRCC2

Weak evidence from HITS-CLIP, PMID 23313552 (8):
- TFDP2 (transcription factor Dp-2)
- CCDC71L (coiled-coil domain containing 71 like)
- TM4SF1 (transmembrane 4 L six family member 1)
- GXYLT2 (glucoside xylosyltransferase 2)
- STX16 (syntaxin 16)
- CPEB4 (cytoplasmic polyadenylation element binding protein 4)
- HMGN1 (high mobility group nucleosome binding domain 1)
- CHD9 (chromodomain helicase DNA binding protein 9)

Weak evidence from HITS-CLIP, PMID 23824327 (15):
RNF2 FOXN3 IL21R BCL10 CYP20A1 CLSTN2 SLC9A8 ST6GALNAC1 GRIK4 MARCHF4 GTPBP8 PAK6 AEBP2 PDCL3 NRXN1

Weak evidence from HITS-CLIP, PMID 24906430 (1):
SMIM15

Weak evidence from HITS-CLIP, PMID 27418678 (2):
- TRIM38 (tripartite motif containing 38)
- FAM107B (family with sequence similarity 107 member B)

Weak evidence from HITS-CLIP, PMID 28735896 (2):
THRB, CPE

Weak evidence from PAR-CLIP, PMID 20371350 (13):
N4BP1, OPHN1, ZBTB46, SCML2, GGA2, MIER3, HGFAC, BTF3L4, PRR14L, QKI, AK4, FGF2, ABT1

Weak evidence from PAR-CLIP, PMID 21572407 (17):
CD2AP CRLF3 DDIT4 EIF4G2 ESYT1 FAM217B FBXO28 FOXA1 FOXC1 HIC2 LCOR LIN28B PBRM1 PLEKHA1 PURB PYURF ZNF543

Weak evidence from PAR-CLIP, PMID 22012620 (7):
- BMAL1 (basic helix-loop-helix ARNT like 1)
- DPP8 (dipeptidyl peptidase 8)
- ELAVL2 (ELAV like RNA binding protein 2)
- IRF2 (interferon regulatory factor 2)
- PLBD2 (phospholipase B domain containing 2)
- QSER1 (glutamine and serine rich 1)
- TRIM71 (tripartite motif containing 71)

Weak evidence from PAR-CLIP, PMID 22100165 (8):
ALG13 N4BP2 CCNB1IP1 TRIM59 P2RY10 BACE2 TNKS ZNF418

Weak evidence from PAR-CLIP, PMID 23446348 (6):
NIPA1 ZNF264 FOXK2 KLHL36 USP42 EVI5

Weak evidence from PAR-CLIP, PMID 23592263 (9):
- ABCD2 (ATP binding cassette subfamily D member 2)
- DR1 (down-regulator of transcription 1)
- ETF1 (eukaryotic translation termination factor 1)
- FAM3C (FAM3 metabolism regulating signaling molecule C)
- ITGB8 (integrin subunit beta 8)
- MIDN (midnolin)
- SLC38A9 (solute carrier family 38 member 9)
- YPEL2 (yippee like 2)
- ZDHHC20 (zDHHC palmitoyltransferase 20)

Weak evidence from PAR-CLIP, PMID 24398324 (4):
- CSNK1G1 (casein kinase 1 gamma 1)
- GIGYF1 (GRB10 interacting GYF protein 1)
- RNF44 (ring finger protein 44)
- RRN3 (RNA polymerase I transcription factor RRN3)

Weak evidence from PAR-CLIP, PMID 26701625 (3):
- CELF1 (CUGBP Elav-like family member 1)
- KCTD5 (potassium channel tetramerization domain containing 5)
- ZFP36L1 (ZFP36 like 1 zinc finger CCCH-type)
